Curated chemical-gene interactions, Comparative Toxicogenomics Database (part 1 of 2)
Organism: Mus musculus

The compound results in decreased expression of mRNA:
- Fos, Jun, Myc (PMID 11353138)
- Bglap, Col1a1 (PMID 21741227)
- Cyp1b1, Igfbp1 (PMID 19782052)
- Cyp26a1 (PMID 34464682)
- Mmp9 (PMID 15657063)

The compound results in decreased activity of protein:
- Mapk1, Mapk3 (PMID 11683414)
- Fgf1 (PMID 15695173)
- Mmp9 (PMID 15657063)

The compound results in increased expression of protein:
- Cyp1b1 (PMID 34464682)
- Pparg (PMID 21352814)
- Tyr (PMID 28849034)

The compound results in decreased expression of protein:
- Ahr (PMID 12758056)
- Esr1 (PMID 19340542)

The compound results in increased expression of mRNA:
- Cyp1b1 (PMID 34464682)
- Pparg (PMID 21352814)

The compound results in decreased phosphorylation of protein:
- Mapk1, Mapk3 (PMID 15086530)

The compound affects the expression of mRNA:
- Rasa1, Rasa2 (PMID 17367762)

The compound results in increased cleavage of protein:
- Casp3 (PMID 15695173)

The compound results in increased expression of:
- Hoxa1 (PMID 26820057)

Interactions in context:
- the compound inhibits the reaction [AGT protein results in increased expression of SOD3 protein] (PMID 10400907)
- the compound inhibits the reaction [Tetrachlorodibenzodioxin binds to and results in increased activity of AHR protein] (PMID 12213569)
- the compound inhibits the reaction [Tetrachlorodibenzodioxin results in decreased expression of AHR protein] (PMID 12758056)
- the compound inhibits the reaction [Tetrachlorodibenzodioxin results in increased expression of AHR protein] (PMID 28836330)
- the compound inhibits the reaction [4-methyl-2,4-bis(4-hydroxyphenyl)pent-1-ene results in decreased phosphorylation of AKT1 protein] (PMID 33771661)
- the compound inhibits the reaction [Acrolein results in increased expression of ALOX5 protein] (PMID 20153347)
- the compound inhibits the reaction [deoxynivalenol results in increased phosphorylation of ATF1 protein] (PMID 16424113)
- the compound inhibits the reaction [4-phenylbutyric acid inhibits the reaction [4-methyl-2,4-bis(4-hydroxyphenyl)pent-1-ene results in increased expression of BAX protein]] (PMID 33771661)
- the compound inhibits the reaction [Cadmium results in increased expression of BAX protein] (PMID 28286268)
- the compound inhibits the reaction [Cadmium results in decreased expression of BCL2 protein] (PMID 28286268)
- the compound inhibits the reaction [ST8SIA1 protein results in increased expression of BCL2 protein] (PMID 11574545)
- neoeriocitrin inhibits the reaction [the compound results in decreased expression of BGLAP mRNA] (PMID 21741227)
- the compound inhibits the reaction [5-Methoxypsoralen results in increased expression of BMP2 mRNA] (PMID 17980360)
- the compound inhibits the reaction [imperatorin results in increased expression of BMP2 mRNA] (PMID 17980360)
- the compound inhibits the reaction [C5 protein results in increased phosphorylation of and results in increased activity of MAPK1 protein] (PMID 19346296)
- the compound inhibits the reaction [C5 protein results in increased phosphorylation of and results in increased activity of MAPK3 protein] (PMID 19346296)
- the compound inhibits the reaction [EGF protein affects the localization of and results in increased activity of CAPN2 protein] (PMID 16809781)
- the compound inhibits the reaction [4-phenylbutyric acid inhibits the reaction [4-methyl-2,4-bis(4-hydroxyphenyl)pent-1-ene results in decreased expression of CASP12 protein]] (PMID 33771661)
- [the compound co-treated with Sirolimus] inhibits the reaction [Cadmium Chloride results in increased cleavage of CASP3 protein] (PMID 26046303)
- the compound inhibits the reaction [4-phenylbutyric acid inhibits the reaction [4-methyl-2,4-bis(4-hydroxyphenyl)pent-1-ene results in increased cleavage of CASP3 protein]] (PMID 33771661)
- the compound inhibits the reaction [Arsenic Trioxide results in increased activity of CASP3 protein] (PMID 24157283)
- the compound inhibits the reaction [bisphenol A results in increased cleavage of CASP3 protein] (PMID 24905940)
- the compound inhibits the reaction [Cadmium Chloride results in increased cleavage of CASP3 protein] (PMID 26046303)
- the compound inhibits the reaction [Cadmium results in increased activity of CASP3 protein] (PMID 28286268)
- the compound inhibits the reaction [Methylmercury Compounds results in increased activity of CASP3 protein] (PMID 21549813)
- the compound inhibits the reaction [prostaglandin E2 glyceryl ester results in increased cleavage of and results in increased activity of CASP3 protein] (PMID 17539917)
- the compound inhibits the reaction [Sodium Fluoride results in increased activity of CASP3 protein] (PMID 23578390)
- the compound promotes the reaction [deoxynivalenol results in increased activity of CASP3 protein] (PMID 15976193)
- the compound inhibits the reaction [4-phenylbutyric acid inhibits the reaction [4-methyl-2,4-bis(4-hydroxyphenyl)pent-1-ene results in increased cleavage of CASP7 protein]] (PMID 33771661)
- the compound inhibits the reaction [Arsenic Trioxide results in increased activity of CASP7 protein] (PMID 24157283)
- the compound inhibits the reaction [Lipopolysaccharides results in increased expression of CCL2 mRNA] (PMID 20712904)
- the compound inhibits the reaction [arachidonyl-2-chloroethylamide results in increased expression of CCL4 mRNA] (PMID 29033935)
- the compound inhibits the reaction [[CCL5 protein binds to and results in increased activity of CCR5 protein] which results in increased abundance of Nitric Oxide] (PMID 19016906)
- the compound inhibits the reaction [[CCL5 protein binds to and results in increased activity of CCR5 protein] which results in increased abundance of Reactive Oxygen Species] (PMID 19016906)
- the compound inhibits the reaction [[CCL5 protein binds to and results in increased activity of CCR5 protein] which results in increased expression of SOD1 protein] (PMID 19016906)
- the compound inhibits the reaction [[CCL5 protein binds to and results in increased activity of CCR5 protein] which results in increased secretion of TNF protein] (PMID 19016906)
- the compound inhibits the reaction [Phenylephrine results in increased expression of CCN1 mRNA] (PMID 15117851)
- the compound inhibits the reaction [Tetradecanoylphorbol Acetate results in increased expression of CCN1 mRNA] (PMID 15117851)
- the compound inhibits the reaction [4-hydroxy-2-nonenal results in increased expression of CCND1] (PMID 16328008)
- the compound inhibits the reaction [[Fulvestrant co-treated with bisphenol A] results in decreased expression of CCND1 mRNA] (PMID 28446726)
- the compound inhibits the reaction [arachidonyl-2-chloroethylamide results in increased expression of CD86 mRNA] (PMID 29033935)
- CDKN2B protein affects the susceptibility to the compound (PMID 17513607)
- the compound inhibits the reaction [Tetrachlorodibenzodioxin results in decreased expression of CEBPA protein] (PMID 12758056)
- the compound inhibits the reaction [[Dexamethasone co-treated with 1-Methyl-3-isobutylxanthine co-treated with INS1 protein] results in increased expression of CEBPB mRNA] (PMID 34302803)
- the compound inhibits the reaction [Tetrachlorodibenzodioxin results in decreased expression of CEBPB protein] (PMID 12758056)
- the compound inhibits the reaction [[Dexamethasone co-treated with 1-Methyl-3-isobutylxanthine co-treated with INS1 protein] results in increased expression of CEBPD mRNA] (PMID 34302803)
- neoeriocitrin inhibits the reaction [the compound results in decreased expression of COL1A1 mRNA] (PMID 21741227)
- the compound inhibits the reaction [4-(3-3,4-p-menthadien-(1,8)-yl)olivetol results in increased phosphorylation of CREB1 protein] (PMID 30841431)
- the compound inhibits the reaction [bisphenol A results in increased phosphorylation of and results in increased activity of CREB1 protein] (PMID 21813366)
- the compound inhibits the reaction [deoxynivalenol results in increased phosphorylation of CREB1 protein] (PMID 16424113)
- the compound inhibits the reaction [O-1602 compound results in increased phosphorylation of CREB1 protein] (PMID 30841431)
- the compound inhibits the reaction [Tetrachlorodibenzodioxin results in increased expression of CYP1A1 protein] (PMID 28836330)
- the compound inhibits the reaction [FGF23 protein results in decreased expression of CYP27B1 mRNA] (PMID 17699549)
- the compound inhibits the reaction [Cadmium Chloride affects the localization of DAXX protein] (PMID 12508112)
- the compound inhibits the reaction [Drugs, Chinese Herbal results in decreased expression of DCT protein] (PMID 21816215)
- the compound inhibits the reaction [alpha-naphthoflavone results in increased expression of DDIT3 protein] (PMID 30508555)
- the compound inhibits the reaction [Particulate Matter promotes the reaction [[ovalbumin-alum co-treated with Ovalbumin] results in increased expression of DNMT1 protein]] (PMID 30481581)
- the compound inhibits the reaction [Particulate Matter results in increased expression of DNMT1 protein] (PMID 30481581)
- the compound inhibits the reaction [Particulate Matter promotes the reaction [[ovalbumin-alum co-treated with Ovalbumin] results in increased expression of DNMT3A protein]] (PMID 30481581)
- the compound inhibits the reaction [Particulate Matter results in increased expression of DNMT3A protein] (PMID 30481581)
- the compound inhibits the reaction [Particulate Matter promotes the reaction [[ovalbumin-alum co-treated with Ovalbumin] results in increased expression of DNMT3B protein]] (PMID 30481581)
- the compound inhibits the reaction [Particulate Matter results in increased expression of DNMT3B protein] (PMID 30481581)
- the compound inhibits the reaction [Doxorubicin results in increased expression of EDN1 mRNA] (PMID 17974986)
- the compound inhibits the reaction [EDN1 protein results in increased phosphorylation of GATA4 protein] (PMID 11583584)
- the compound inhibits the reaction [EDN1 protein results in increased phosphorylation of MAPK1 protein] (PMID 11583584)
- the compound inhibits the reaction [EDN1 protein results in increased phosphorylation of MAPK3 protein] (PMID 11583584)
- the compound inhibits the reaction [Sodium Chloride results in increased phosphorylation of EGFR protein] (PMID 21568938)
- the compound inhibits the reaction [Hydrogen Peroxide results in increased expression of EGR1 mRNA] (PMID 19786089)
- the compound inhibits the reaction [Particulate Matter promotes the reaction [Tobacco Smoke Pollution results in increased expression of EGR1 mRNA]] (PMID 22178768)
- the compound inhibits the reaction [Tobacco Smoke Pollution promotes the reaction [Particulate Matter results in increased expression of EGR1 mRNA]] (PMID 22178768)
- the compound inhibits the reaction [Tobacco Smoke Pollution results in increased expression of EGR1 mRNA] (PMID 22178768)
- the compound inhibits the reaction [Zinc results in increased expression of EGR1 protein] (PMID 10428039)
- the compound inhibits the reaction [bisphenol A results in increased phosphorylation of ESR1 protein] (PMID 21813366)
- the compound inhibits the reaction [Estradiol results in increased expression of ESR1 protein] (PMID 19340542)
- the compound inhibits the reaction [FGF2 protein results in increased expression of PLAU mRNA] (PMID 9442043)
- the compound inhibits the reaction [FGF23 protein results in increased chemical synthesis of and affects the secretion of Dinoprostone] (PMID 16144964)
- the compound inhibits the reaction [FGF23 protein results in increased phosphorylation of MAPK1 protein] (PMID 17699549)
- the compound inhibits the reaction [FGF23 protein results in increased phosphorylation of MAPK3 protein] (PMID 17699549)
- the compound inhibits the reaction [ammonium trichloro(dioxoethylene-O,O'-)tellurate results in increased expression of FGF7 protein] (PMID 14656992)
- the compound inhibits the reaction [1-(4-(6-bromobenzo(1,3)dioxol-5-yl)-3a,4,5,9b-tetrahydro-3H-cyclopenta(c)quinolin-8-yl)ethanone results in increased expression of FOS mRNA] (PMID 21813366)
- the compound inhibits the reaction [4,4',4''-(4-propyl-((1)H)-pyrazole-1,3,5-triyl) tris-phenol results in increased expression of FOS mRNA] (PMID 21813366)
- the compound inhibits the reaction [Asbestos, Crocidolite results in increased expression of FOS mRNA] (PMID 14737115)
- the compound inhibits the reaction [beryllium sulfate results in increased expression of FOS mRNA] (PMID 11568973)
- the compound inhibits the reaction [bisphenol A promotes the reaction [FOS protein binds to GPER1 promoter]] (PMID 23274518)
- the compound inhibits the reaction [bisphenol A results in increased expression of FOS mRNA] (PMID 21813366)
- the compound inhibits the reaction [Cadmium Chloride results in increased expression of FOS mRNA] (PMID 11353138)
- the compound inhibits the reaction [Estradiol results in increased expression of FOS mRNA] (PMID 21813366)
- the compound inhibits the reaction [[Fulvestrant co-treated with bisphenol A] results in increased expression of FOS mRNA] (PMID 28446726)
- the compound inhibits the reaction [Tetradecanoylphorbol Acetate results in increased expression of FOS mRNA] (PMID 19945525)
- the compound inhibits the reaction [Asbestos, Crocidolite results in increased expression of FOSL1 mRNA] (PMID 14737115)
- the compound inhibits the reaction [Particulate Matter results in increased expression of FOSL1 mRNA] (PMID 14565943)
- the compound inhibits the reaction [Vehicle Emissions results in increased expression of FOSL1 mRNA] (PMID 14565943)
- the compound inhibits the reaction [Cadmium results in increased expression of GALNT3 mRNA] (PMID 24614234)
- the compound inhibits the reaction [Lipopolysaccharides affects the localization of and results in increased activity of GATA2 protein] (PMID 23940812)
- the compound inhibits the reaction [HGF protein inhibits the reaction [Doxorubicin results in decreased expression of GATA4 protein]] (PMID 16109756, 18083897)
- the compound inhibits the reaction [Hexachlorocyclohexane affects the localization of GJA1 protein] (PMID 12807735)
- the compound inhibits the reaction [Hexachlorocyclohexane results in increased phosphorylation of GJA1 protein] (PMID 12807735)
- the compound inhibits the reaction [Resveratrol results in increased expression of GJA1 protein] (PMID 24449132)
- the compound inhibits the reaction [bisphenol A results in increased expression of GPER1 mRNA] (PMID 23274518)
- the compound inhibits the reaction [bisphenol A results in increased expression of GPER1 protein] (PMID 23274518)
- the compound inhibits the reaction [Carbon Tetrachloride results in increased activity of GPT protein] (PMID 26218279)
- the compound inhibits the reaction [TNF results in increased activity of GRIN1 protein] (PMID 20383154)
- the compound inhibits the reaction [HBEGF protein results in increased phosphorylation of MAPK1 protein] (PMID 15952178)
- the compound inhibits the reaction [HBEGF protein results in increased phosphorylation of MAPK3 protein] (PMID 15952178)
- the compound inhibits the reaction [HCRT protein modified form results in decreased expression of POMC mRNA] (PMID 27071101)
- the compound inhibits the reaction [HCRT protein modified form results in increased phosphorylation of and results in increased activity of STAT3 protein] (PMID 27071101)
- the compound inhibits the reaction [HCRT protein modified form results in increased phosphorylation of MAPK1 protein] (PMID 27071101)
- the compound inhibits the reaction [HCRT protein modified form results in increased phosphorylation of MAPK3 protein] (PMID 27071101)
- the compound inhibits the reaction [Deferoxamine results in increased expression of HIF1A protein] (PMID 16527254)
- the compound inhibits the reaction [4-hydroxy-2-nonenal results in increased expression of HMOX1 mRNA] (PMID 24423726)
- the compound inhibits the reaction [4-hydroxy-2-nonenal results in increased expression of HMOX1 protein] (PMID 24423726)
- the compound inhibits the reaction [Plant Extracts results in increased expression of HMOX1 protein] (PMID 25449124)
- the compound inhibits the reaction [Quercetin results in increased expression of HMOX1 mRNA] (PMID 15876423)
- the compound inhibits the reaction [Quercetin results in increased expression of HMOX1 protein] (PMID 15876423, 16171798)
- the compound inhibits the reaction [[trimethyltin chloride results in increased abundance of trimethyltin] which results in increased expression of HSD11B1 mRNA] (PMID 30993381)
- the compound inhibits the reaction [4-phenylbutyric acid inhibits the reaction [4-methyl-2,4-bis(4-hydroxyphenyl)pent-1-ene results in increased expression of HSPA5 protein]] (PMID 33771661)
- the compound inhibits the reaction [IFNG protein results in increased abundance of Nitric Oxide] (PMID 20424383)
- the compound inhibits the reaction [[Polysaccharides co-treated with IFNG protein] results in increased expression of TNF protein] (PMID 23831309)
- the compound inhibits the reaction [Fungal Polysaccharides results in increased secretion of IL10 protein] (PMID 28235615)
- the compound inhibits the reaction [Lipopolysaccharides results in increased secretion of IL10 protein] (PMID 15821753)
- the compound inhibits the reaction [Zymosan results in increased expression of IL10 protein] (PMID 17458858)
- the compound promotes the reaction [Lipopolysaccharides results in increased secretion of IL12B protein] (PMID 15821753)
- the compound affects the reaction [Fungal Polysaccharides results in increased expression of IL1B mRNA] (PMID 22687552)
- the compound inhibits the reaction [Carbon Tetrachloride results in increased expression of IL1B protein] (PMID 26218279)
- the compound inhibits the reaction [IL1B protein results in increased expression of MMP1 mRNA] (PMID 30098273)
- the compound inhibits the reaction [Lipopolysaccharides results in increased expression of IL1B mRNA] (PMID 20712904)
- the compound inhibits the reaction [sodium chromate(VI) results in increased expression of IL1B mRNA] (PMID 22547200)
- the compound inhibits the reaction [T-2 Toxin results in increased expression of IL1B mRNA] (PMID 36775139)
- the compound inhibits the reaction [Zymosan results in increased expression of IL2 protein] (PMID 17458858)
- the compound inhibits the reaction [arachidonyl-2-chloroethylamide results in increased expression of IL6 mRNA] (PMID 29033935)
- the compound inhibits the reaction [deoxynivalenol results in increased expression of IL6 mRNA] (PMID 16424113)
- the compound inhibits the reaction [Diazinon results in increased expression of IL6 mRNA] (PMID 28119078)
- the compound inhibits the reaction [di-n-butyltin results in increased expression of IL6 mRNA] (PMID 24631921)
- the compound inhibits the reaction [di-n-butyltin results in increased expression of IL6 protein] (PMID 24631921)
- the compound inhibits the reaction [Fungal Polysaccharides results in increased secretion of IL6 protein] (PMID 28235615)
- the compound inhibits the reaction [Lipopolysaccharides results in increased expression of IL6 mRNA] (PMID 20712904)
- the compound inhibits the reaction [perfluorooctane sulfonic acid results in increased expression of IL6 mRNA] (PMID 25677194)
- the compound inhibits the reaction [T-2 Toxin results in increased expression of IL6 mRNA] (PMID 36775139)
- the compound inhibits the reaction [[trimethyltin chloride results in increased abundance of trimethyltin] which results in increased expression of IL6 mRNA] (PMID 30993381)
- the compound inhibits the reaction [Asbestos, Crocidolite results in increased expression of JUN mRNA] (PMID 14737115)
- the compound inhibits the reaction [beryllium sulfate results in increased expression of JUN mRNA] (PMID 11568973)
- the compound inhibits the reaction [Cadmium Chloride results in increased expression of JUN mRNA] (PMID 11353138)
- the compound inhibits the reaction [sodium arsenite results in increased expression of MAP1LC3A protein modified form] (PMID 20008137)
- the compound inhibits the reaction [Cadmium Chloride results in increased phosphorylation of MAP2K1 protein] (PMID 11858940)
- the compound inhibits the reaction [Cycloheximide results in increased expression of MAP2K1 mRNA] (PMID 23237828)
- the compound affects the reaction [Ptychodiscus brevis T2 toxin affects the phosphorylation of MAPK1 protein] (PMID 15086530)
- [the compound co-treated with Sirolimus] inhibits the reaction [Cadmium Chloride results in increased phosphorylation of MAPK1 protein] (PMID 26046303)
- the compound inhibits the reaction [15-deoxy-delta(12,14)-prostaglandin J2 results in increased phosphorylation of MAPK1 protein] (PMID 12083801)
- the compound inhibits the reaction [4-(1-phenylethyl)-1,3-benzenediol results in increased phosphorylation of MAPK1 protein] (PMID 30849679)
- the compound inhibits the reaction [4-methyl-2,4-bis(4-hydroxyphenyl)pent-1-ene results in increased phosphorylation of MAPK1 protein] (PMID 33771661)
- the compound inhibits the reaction [Acrylamide results in increased phosphorylation of MAPK1 protein] (PMID 25531190)
- the compound inhibits the reaction [alpha-MSH results in increased phosphorylation of MAPK1 protein] (PMID 29486182)
- the compound inhibits the reaction [Arsenic Trioxide results in increased phosphorylation of MAPK1 protein] (PMID 24157283)
- the compound inhibits the reaction [arsenite results in increased phosphorylation of and results in increased activity of MAPK1 protein] (PMID 14516795)
- the compound inhibits the reaction [Asbestos, Crocidolite results in increased phosphorylation of MAPK1 protein] (PMID 14737115)
- the compound inhibits the reaction [bisphenol A results in increased phosphorylation of MAPK1 protein] (PMID 28446726)
- the compound inhibits the reaction [Bucladesine results in increased phosphorylation of MAPK1 protein] (PMID 22875961)
- the compound inhibits the reaction [Cadmium Chloride results in increased activity of MAPK1 protein] (PMID 18850067)
- the compound inhibits the reaction [Cadmium Chloride results in increased phosphorylation of and results in increased activity of MAPK1 protein] (PMID 18506790)
- the compound inhibits the reaction [Cadmium Chloride results in increased phosphorylation of MAPK1 protein] (PMID 26046303)
- the compound inhibits the reaction [Cadmium results in increased phosphorylation of MAPK1 protein] (PMID 28286268)
- the compound inhibits the reaction [[chaetocin co-treated with 1-Methyl-3-isobutylxanthine] results in increased phosphorylation of MAPK1 protein] (PMID 26748310)
- the compound inhibits the reaction [ciglitazone results in increased phosphorylation of MAPK1 protein] (PMID 12083801)
- the compound inhibits the reaction [desnitroimidacloprid results in increased phosphorylation of MAPK1 protein] (PMID 12460746)
- the compound inhibits the reaction [diallyl trisulfide results in increased phosphorylation of MAPK1 protein] (PMID 22137902)
- the compound inhibits the reaction [Excitatory Amino Acid Agonists results in increased phosphorylation of MAPK1 protein] (PMID 26655082)
- the compound inhibits the reaction [Glucose results in increased phosphorylation of and results in increased activity of MAPK1 protein] (PMID 18310510)
- the compound inhibits the reaction [GW 1929 results in increased phosphorylation of MAPK1 protein] (PMID 12083801)
- the compound inhibits the reaction [Hexachlorocyclohexane results in increased phosphorylation of MAPK1 protein] (PMID 12807735)
- the compound inhibits the reaction [Hydrogen Peroxide results in increased activity of MAPK1 protein] (PMID 11551972)
- the compound inhibits the reaction [Lipopolysaccharides results in increased expression of MAPK1 protein modified form] (PMID 19135555)
- the compound inhibits the reaction [Lipopolysaccharides results in increased phosphorylation of MAPK1 protein] (PMID 19376148, 21048310)
- the compound inhibits the reaction [lipoteichoic acid results in increased phosphorylation of MAPK1 protein] (PMID 19376148)
- the compound inhibits the reaction [Mercuric Chloride analog results in increased phosphorylation of MAPK1 protein] (PMID 29981841)
- the compound inhibits the reaction [Methylmercury Compounds results in increased phosphorylation of MAPK1 protein] (PMID 21549813)
- the compound inhibits the reaction [NFKB1 gene mutant form results in increased expression of MAPK1 protein] (PMID 24457827)
- the compound inhibits the reaction [NFKB1 gene mutant form results in increased expression of MAPK1 protein modified form] (PMID 24457827)
- the compound inhibits the reaction [Norepinephrine results in increased phosphorylation of MAPK1 protein] (PMID 10788502)
- the compound inhibits the reaction [o,p'-DDT results in increased phosphorylation of and results in increased activity of MAPK1 protein] (PMID 18840457)
- the compound inhibits the reaction [[Particulate Matter results in increased susceptibility to [ovalbumin-alum co-treated with Ovalbumin]] which results in increased phosphorylation of MAPK1 protein] (PMID 30481581)
- the compound inhibits the reaction [Peptidoglycan results in increased phosphorylation of MAPK1 protein] (PMID 19376148)
- the compound inhibits the reaction [Phenylephrine results in increased phosphorylation of MAPK1 protein] (PMID 17306214)
- the compound inhibits the reaction [Phytol promotes the reaction [alpha-MSH results in increased phosphorylation of MAPK1 protein]] (PMID 29486182)
- the compound inhibits the reaction [pifithrin results in increased phosphorylation of MAPK1 protein] (PMID 12884365)
- the compound inhibits the reaction [pirinixic acid results in increased phosphorylation of MAPK1 protein] (PMID 18602970)
- the compound inhibits the reaction [PLG protein results in increased phosphorylation of MAPK1 protein] (PMID 17482686)
- the compound inhibits the reaction [Quercetin results in increased phosphorylation of MAPK1 protein] (PMID 15876423)
- the compound inhibits the reaction [Resveratrol results in increased phosphorylation of and results in increased activity of MAPK1 protein] (PMID 11245472)
- the compound inhibits the reaction [Silicon Dioxide results in increased phosphorylation of MAPK1 protein] (PMID 19778233)
- the compound inhibits the reaction [sodium arsenate results in increased activity of MAPK1 protein] (PMID 11796722)
- the compound inhibits the reaction [sodium arsenite results in increased phosphorylation of MAPK1 protein] (PMID 20008137)
- the compound inhibits the reaction [Sodium Fluoride results in increased phosphorylation of MAPK1 protein] (PMID 23578390)
- the compound inhibits the reaction [Tetrachlorodibenzodioxin results in increased phosphorylation of and results in increased activity of MAPK1 protein] (PMID 19782052)
- the compound inhibits the reaction [Tetradecanoylphorbol Acetate results in increased phosphorylation of MAPK1 protein] (PMID 19945525)
- [the compound results in decreased activity of [MAPK1 protein co-treated with MAPK3 protein]] which results in decreased susceptibility to Hydrogen Peroxide (PMID 14975446)
- the compound results in decreased phosphorylation of and results in decreased activity of MAPK1 protein (PMID 12758056)
- the compound affects the reaction [Ptychodiscus brevis T2 toxin affects the phosphorylation of MAPK3 protein] (PMID 15086530)
- [the compound co-treated with Sirolimus] inhibits the reaction [Cadmium Chloride results in increased phosphorylation of MAPK3 protein] (PMID 26046303)
- the compound inhibits the reaction [15-deoxy-delta(12,14)-prostaglandin J2 results in increased phosphorylation of MAPK3 protein] (PMID 12083801)
- the compound inhibits the reaction [4-(1-phenylethyl)-1,3-benzenediol results in increased phosphorylation of MAPK3 protein] (PMID 30849679)

Compound: 2-(2-amino-3-methoxyphenyl)-4H-1-benzopyran-4-one (MeSH C093973)
